Organism: Staphylococcus carnosus subsp. carnosus TM300
Source: RegPrecise 3
Regulator type: RNA regulatory element
Size: 2 genes in 1 operons
Method: comparative genomics reconstruction; positions are relative to the first gene's start codon

Regulated operons:
- rplJ-rplL. Element: TTAATGTGATTATTT... at -195 (score 69.7). Genes: rplJ (Sca_0195): LSU ribosomal protein L10p (P0); rplL (Sca_0196): LSU ribosomal protein L7/L12 (P1/P2).

Regulon: L10_leader regulon
Biological process: Ribosome biogenesis
Regulator family: RF00557
Regulog: L10_leader - Staphylococcaceae
